Target: OAS1
Organism: Homo sapiens
Identifier: P00973
Protein name: 2'-5'-oligoadenylate synthase 1

Regulation collected from pathway and interaction resources:
1. MYC (Myc proto-oncogene protein) inhibits OAS1 [SPIKE; PMID 17093053]
2. Signalling regulators without a cited paper, each activates OAS1: FGFR2, IFNA1 [Wang]
3. STAT1 (Signal transducer and activator of transcription 1-alpha/beta) induces transcription of OAS1 [ARACNe-GTEx, DoRothEA-A, ENCODE-proximal, ExTRI, KEGG, NTNU.Curated, ORegAnno, PAZAR, DoRothEA confidence A; PMID 22305621, 23110939, 2456211]
4. E2F4 (Transcription factor E2F4) regulates transcription of OAS1 [HTRIdb; PMID 17531812]
5. FOXP3 (Forkhead box protein P3) regulates transcription of OAS1 [HTRIdb; PMID 20554955]
6. SPI1 (Transcription factor PU.1) induces transcription of OAS1 [ENCODE-proximal, GOA, PAZAR, DoRothEA confidence D; PMID 28481873]
7. STAT2 (Signal transducer and activator of transcription 2) induces transcription of OAS1 [ARACNe-GTEx, ENCODE-proximal, ExTRI, HOCOMOCO, KEGG, NTNU.Curated, ReMap, DoRothEA confidence A; PMID 22305621]
8. STAT3 (Signal transducer and activator of transcription 3) represses transcription of OAS1 [TRRUST, DoRothEA confidence D; PMID 18550668]
9. Binding partners, no direction known: ACTN1 [HINT, InnateDB, IntAct; PMID 25910212, 25416956, 31515488]; EXOC5 [HINT, HuRI, IntAct; PMID 25910212, 32296183]; TRIM27 [HINT, HuRI, IntAct; PMID 25910212, 25416956, 31515488, 32296183]

Intercellular roles and location: ecm, intracellular, secreted